Pathway figure: Biosynthetic pathway of the plant sterol precursor, cycloartenol, from mevalonate
Paper: Brassinosteroids. Steven D. Clouse. Arabidopsis Book. 2002;1:e0009. PMC3243304, F3
